4-nonylphenol
Oryzias latipes, Comparative Toxicogenomics Database, MeSH C041594

4-nonylphenol results in increased expression of mRNA:
- ESR1 (PMID 26032098)
- VTG1 (PMID 16725194)

4-nonylphenol results in increased expression of protein:
- VTG1 (PMID 34725835)

Effects on cell and tissue processes:
- 4-nonylphenol results in decreased oviposition, in Ovum (PMID 34725835)
- [4-nonylphenol affects the susceptibility to Testosterone] which results in increased positive regulation of intracellular estrogen receptor signaling pathway, in Tissues (PMID 28728110)
